Rutas Metabólicas (PW124354)

Organism: Homo sapiens
Category: Metabolic

Proteins
5'-nucleotidase (NT5E, P21589)

Compounds and other labels in the diagram
Isocaproic acid